Smallbone2013 - Yeast metabolic model with linlog rate law (BioModels BIOMD0000000471): Pyrimidine metabolism
Organism: Saccharomyces cerevisiae S288C
13 reactions.
The model assigns no subsystems; reactions are grouped by the KEGG pathway of their KEGG reaction, so a group may be only a fragment of its pathway.

reaction | equation | compartment | EC | gene rule | PMID
carbamoyl-phosphate synthase (glutamine-hydrolysing) | 2 ATP + bicarbonate + L-glutamine <-> 2 ADP + carbamoyl phosphate + L-glutamate + phosphate | cell | - | - | -
aspartate carbamoyltransferase | carbamoyl phosphate + L-aspartate <-> N-carbamoyl-L-aspartate + phosphate | cell | - | - | -
dihydroorotase | N-carbamoyl-L-aspartate <-> (S)-dihydroorotate | cell | - | - | -
nucleoside diphosphatase | CDP <-> CMP + phosphate | cell | - | - | -
nucleoside-diphosphate kinase (ATP:UDP) | ATP + UDP <-> ADP + UTP | cell | - | - | -
ribonucleoside-triphosphate reductase (UTP) | UTP + TRX1 <-> dUTP + TRX1 disulphide | cell | - | - | -
dUTP diphosphatase | dUTP <-> diphosphate + dUMP | cell | - | - | -
thymidylate synthase | 5,10-methylenetetrahydrofolate + dUMP <-> dihydrofolic acid + dTMP | cell | - | - | -
ribonucleotide reductase | CDP + TRX1 <-> dCDP + TRX1 disulphide | cell | - | - | -
thioredoxin reductase (NADPH) | NADPH + TRX1 disulphide <-> NADP(+) + TRX1 | cell | - | - | -
orotate phosphoribosyltransferase | orotate + PRPP <-> diphosphate + orotidine 5'-(dihydrogen phosphate) | cell | - | - | -
orotidine-5'-phosphate decarboxylase | orotidine 5'-(dihydrogen phosphate) <-> CO2 + UMP | cell | - | - | -
UMP kinase | ATP + UMP <-> ADP + UDP | cell | - | - | -